SR 48692
organism not stated, Comparative Toxicogenomics Database, MeSH C079087

Interactions in context:
- SR 48692 binds to and results in decreased activity of NTS protein (PMID 17276509)
- SR 48692 binds to and results in decreased activity of NTSR1 protein (PMID 12064480)
